Cysteine conjugate-beta lyase (gene CCBL1, UniProt A0JN49, BMDBP00215)

Organism: Bos taurus
Type: enzyme
General function: Amino acid transport and metabolism

Associated metabolites:
Pyridoxal 5'-phosphate